Relations of Homo sapiens UGT1A4 in HumanCyc, through Pathway Commons
Pathway Commons derived these pairs by rule from the database's reactions. Any PMIDs belong to those reactions, and may not test the pair.

UGT1A4 catalyses a step that follows the step catalysed by SLC35D1 [PMID 1339448, 1634050, 1898728, 2229315, 2627761, 3082969 and 24 more]; UGDH [PMID 1898728, 12433823, 14570768].
UGT1A4 catalyses a step that precedes the step catalysed by NME1 [PMID 1898728, 9924799, 12433823, 14570768]; NME2 [PMID 1898728, 9924799, 12433823, 14570768]; NME2P1 [PMID 1898728, 12433823, 14570768]; NME3 [PMID 1898728, 12433823, 14570768]; NME4 [PMID 1898728, 9098850, 12433823, 14570768]; NME5 [PMID 1898728, 12433823, 14570768]; NME6 [PMID 1898728, 12433823, 14570768]; NME7 [PMID 1898728, 12433823, 14570768]; RRM1 [PMID 1898728, 12433823, 14570768, 16376858]; RRM2 [PMID 1898728, 12433823, 14570768, 16376858]; RRM2B [PMID 1898728, 12433823, 14570768].
UGT1A4 controls consumption of (-)-cotinine [PMID 12433823, 14570768, 16141602].